Heterologous production of hyaluronic acid in Nicotiana tabacum hairy roots expressing a human hyaluronan synthase 2
Heterologous production of hyaluronic acid in Nicotiana tabacum hairy roots expressing a human hyaluronan synthase 2. Arezoo Nazeri, et al. Sci Rep. 2021;11:17966. PMC8429445, F1

Schematic overview of the HA synthesis pathway in transgenic plants. HA precursors are produced in plants along the glycolysis and pentose phosphate pathways. By introducing only the HAS gene, plants are able to produce HA.
